Organism: Arabidopsis thaliana
Source: PlantGSEA

Genes (11):
WNK10, WNK8, WNK6, WNK4, WNK3, WNK7, WNK9, WNK5, WNK1, AT5G55560, WNK2

Set: MAP_KINASE_KINASE_KINASE_(MAPKKK)_FAMILY_ZIK_SUBFAMILY
MAP Kinase Kinase Kinase (MAPKKK) Family ,ZIK subfamily
Collection: other
